SEC8 (SGD:S000006259)
GO-CAM causal activity model. Organism: Saccharomyces cerevisiae S288C.

Annotated activities:
- SEC8 acts in exocytosis [mutant phenotype: PMID 6996832]
- SEC8 acts in Golgi inheritance [mutant phenotype: PMID 15596717]
- SEC8 acts in Golgi to plasma membrane transport [mutant phenotype: PMID 7026045]
- SEC8 has no recorded molecular function [no data found: GO_REF:0000015]
- SEC8 acts in endoplasmic reticulum inheritance [mutant phenotype: PMID 15596717]
Other statements:
- SEC8 (located in cellular bud neck) [direct assay: PMID 12960429]
- SEC8 (located in cellular bud tip) [direct assay: PMID 7615633]
- SEC8 (located in cytoplasm) [high throughput direct assay: PMID 22842922]
- SEC8 (located in incipient cellular bud site) [direct assay: PMID 9491896]
- SEC8 (located in mating projection tip) [high throughput direct assay: PMID 19053807]
- SEC8 (located in prospore membrane) [high throughput direct assay: PMID 24390141]
- SEC8 (part of exocyst) [direct assay: PMID 7615633]